A KEGG ortholog group

Functional classification:
  KEGG Orthology (KO) > Brite Hierarchies > Protein families: genetic information processing > Chromosome and associated proteins
  Chromosome and associated proteins > Eukaryotic type > Meiosis-specific proteins > DSB formation-related proteins

Name of this ortholog: interactor of HORMAD1 protein 1
KEGG ortholog K26085
Symbol: IHO1, CCDC36

Genes in model organisms:
  Homo sapiens (human): IHO1
  Mus musculus (house mouse): Iho1
  Rattus norvegicus (rat): Iho1
  Danio rerio (zebrafish): iho1

References:
  Stanzione M et al. Meiotic DNA break formation requires the unsynapsed chromosome axis-binding protein IHO1 (CCDC36) in mice. Nat Cell Biol 18:1208-1220 (2016) PMID:27723721
